Relations of Homo sapiens NDNF in Comparative Toxicogenomics Database, through Pathway Commons
This database curates links between chemicals and genes. Its gene-to-gene pairs are inferred by rule, often only because both genes are linked to the same chemical, so the cited papers may not show a direct effect.

NDNF has its expression controlled by NOG [PMID 27188386].
NDNF is affected by 2,2',4,4'-Tetrabromodiphenyl ether [PMID 31173147]; 5-aza-2'-deoxycytidine [PMID 23300844]; Aflatoxin B2 alpha [PMID 30157460]; N(alpha)-methyl-L-tryptophan [PMID 31054353]; S-(1,2-dichlorovinyl)-L-cysteine [PMID 35811015]; arsenite(3-) [PMID 23974009]; benzo[a]pyrene [PMID 27901495]; bis(2-ethylhexyl) phthalate [PMID 31163220]; bisphenol A [PMID 25181051, 27685785, 30816183, 31601247]; cisplatin [PMID 23300844]; cyclosporin A [PMID 20106945]; dioxygen [PMID 24403227, 26516004]; dorsomorphin [PMID 27188386]; fulvestrant [PMID 31601247]; lipopolysaccharide [PMID 35811015]; nickel atom [PMID 24768652, 25583101]; temozolomide [PMID 31758290]; testosterone enanthate [PMID 17440010]; triclosan [PMID 30510588]; valproic acid [PMID 23179753, 25979313, 26272509, 27188386, 28001369]; vorinostat [PMID 27188386].